MNXR187399: reaction in the MetaNetX namespace

Reaction: ACP + melleolide F = Orsellinyl-ArmB + Echinocidin B
Not balanced or not checked.
Compounds:
- ACP (MNXM740696; seedM:cpd11493)
- melleolide F (MNXM818526; chebi:167712), C23H30O6, charge 0, SMILES CC1=CC(O)=CC(O)=C1C(=O)O[C@@H]1C[C@]2(C)[C@H]3CC(C)(C)C[C@H]3C=C(CO)[C@]12O
- Orsellinyl-ArmB (MNXM743972; seedM:cpd36491), C22H32N3O11PS*2, charge 0, SMILES [*][NH2+][C@@H](COP(=O)([O-])OCC(C)(C)[C@@H](O)C(=O)NCCC(=O)NCCSC(=O)C1=C(C)C=C(O)C=C1O)C([*])=O
- Echinocidin B (MNXM818528; chebi:218537), C15H24O3, charge 0, SMILES CC1(C)C[C@H]2C=C(CO)[C@]3(O)[C@H](O)C[C@]3(C)[C@H]2C1

The same reaction in each source database:
- ModelSEED rxn47355: 1,4,5-trihydroxy-delta2,3-protoilludene + Orsellinyl-ArmB = ACP + melleolide F
